Pathway figure: Molecular Genetics of Ubiquinone Biosynthesis in Animals
Paper: Molecular Genetics of Ubiquinone Biosynthesis in Animals. Ying Wang, et al. Crit Rev Biochem Mol Biol. ;48(1):69-88. PMC4053409, F2
Automatic matches of the figure's words to Homo sapiens gene names (unchecked): COQ2

Caption: The pathway starts with assembly and elongation of the isoprenoid tail catalyzed by the enzyme Coq1p (not shown). Coq2p mediates the condensation of the isoprenoid tail with either one of two basic ring structures, para-hydroxybenzoate (4-HB) or para-aminobenzoate (pABA), producing 3-hexaprenyl-4-hydroxybenzoate (HHB) and 3-hexaprenyl-4-aminobenzoic acid (HAB) respectively. The basic ring moiety then undergoes a series of modifications to produce UQ. Enzymes required for 5 of the 7 modifications are shown in blue. A question mark (?) indicates that the protein catalyzing the reaction has yet to be identified. NH2 from pABA and C4-aminated intermediates are shown in red. NH2-to-OH conversion is thought to takes place prior to demethoxyubiquinone (DMQ6) formation. The intermediates that have been detected in yeast coq mutants are shown in brackets. They include HHB and HAB in “ coq3-9 mutants (, , ), 3-hexaprenyl-4-hydroxyphenol (4-HP) and 3-hexaprenyl-4-aminophenol (4-AP) in “ coq6 overexpressing Coq8p and in mutant cells deficient in Yalh1 or Ahr1 (), 3-hexaprenyl-4-amino-5-hydroxybenzoic acid (HHAB) in “ coq4 cells overexpressing Coq8p and in the “ coq4-1 point mutant (), Demethyl-DMQ6 (DDMQ6) in “ coq5 overexpressing Coq8p (), DMQ6 in a coq7 point mutant (, ), yeast cells with partial inactivation of Coq7p () and “ coq7 mutants overexpressing Coq8p (); only minute amounts of 4-amino-DMQ6 (IDMQ6) were found in wild type yeast cells and in the coq7-1 point mutant as well as in “ coq6 and “ coq9 cells overexpressing Coq8p () Asterisks indicate compounds that are the main intermediates detected when either 4-HB or pABA are provided as ring precursors. Coq8p is a putative kinase, believed to have a regulatory role in UQ6 biosynthesis. Deletion of COQ8 affects the phosphorylation states of Coq3p, Coq5p and Coq7p (, ). In addition, Coq4p and Coq9p (not shown) are also required for UQ6 biosynthesis, although their precise roles remain to be elucidated ().
